Possible Homo sapiens genes, matched automatically to the figure's text: PCCA, PCCB, MCEE, MMAA, MMAB

Caption: The pathway of propionyl-CoA to succinyl-CoA metabolism is displayed. PA results from deficiency of the enzyme PCC and is caused by mutations in the PCCA or PCCB gene. Isolated MMA can be caused by defects in any of several downstream steps in the pathway, including d-methylmalonyl-CoA epimerase (MCEE), MUT, or enzymes that impair the synthesis of adenosylcobalamin (MMAA and MMAB). OAA, oxaloacetic acid; TCA, tricarboxylic acid.
Paper: Adeno-Associated Virus Serotype 8 Gene Transfer Rescues a Neonatal Lethal Murine Model of Propionic Acidemia. Randy J. Chandler, et al. Hum Gene Ther. 2011 Apr;22(4):477-481. PMC3073074, F1
Pathway figure: The pathway of propionyl-CoA to succinyl-CoA metabolism is displayed
